EC 2.1.1.148: thymidylate synthase (FAD) (BRENDA) (part 1 of 2)
Reaction: 5,10-methylenetetrahydrofolate + dUMP + NADPH + H+ = dTMP + tetrahydrofolate + NADP+
Class: Transferases > Transferring one-carbon groups > Methyltransferases
Synonyms: A674R, complementing thymidylate synthase, FDTS, flavin dependent thymidylate synthase, flavin-dependent thymidylate synthase, flavin-dependent thymidylate synthase X, flavin-dependent TS, Thy1, thymidylate synthase 1, thymidylate synthase complementing protein, thymidylate synthase ThyX, thymidylate synthase X, ThyX, thyX-encoded thymidylate synthase, TSCP
KEGG pathways: One carbon pool by folate; Pyrimidine metabolism
MetaCyc pathways: pyrimidine deoxyribonucleotides de novo biosynthesis III
BRENDA pathways: pyrimidine metabolism

Myllykallio, H.; Lipowski, G.; Leduc, D.; Filee, J.; Forterre, P.; Liebl, U. An alternative flavin-dependent mechanism for thymidylate synthesis (2002), Science, 297, 105-107.
Organisms: Borreliella burgdorferi, Campylobacter jejuni, Dictyostelium discoideum, Mycobacterium tuberculosis, Pyrococcus horikoshii, Rickettsia prowazekii, Saccharolobus solfataricus, Treponema pallidum, Chlamydia sp., Helicobacter pylori, Pyrococcus abyssi
Protein: enzyme found in three different species [Chlamydia sp.]; thyX (Q9ZJ93) [Helicobacter pylori]; thyX (Q9UZ51) [Pyrococcus abyssi]
Natural substrates and products: 5,10-methylenetetrahydrofolate + dUMP + FADH2 -> dTMP + tetrahydrofolate + FAD (de novo synthesis of thymidylate) [Dictyostelium discoideum, Mycobacterium tuberculosis, Saccharolobus solfataricus, Pyrococcus horikoshii, Treponema pallidum, Rickettsia prowazekii, Borreliella burgdorferi, Chlamydia sp., Campylobacter jejuni, Helicobacter pylori, Pyrococcus abyssi]
Substrates and products: 5,10-methylenetetrahydrofolate + dUMP + FADH2 -> dTMP + tetrahydrofolate + FAD [Dictyostelium discoideum, Mycobacterium tuberculosis, Saccharolobus solfataricus, Pyrococcus horikoshii, Treponema pallidum, Rickettsia prowazekii, Borreliella burgdorferi, Chlamydia sp., Campylobacter jejuni, Helicobacter pylori, Pyrococcus abyssi]; 5,10-methylenetetrahydrofolate + dUMP + FMNH2 -> dTMP + tetrahydrofolate + FMN [Dictyostelium discoideum, Mycobacterium tuberculosis, Saccharolobus solfataricus, Pyrococcus horikoshii, Treponema pallidum, Rickettsia prowazekii, Borreliella burgdorferi, Chlamydia sp., Campylobacter jejuni, Helicobacter pylori, Pyrococcus abyssi]
Cofactors: FADH2 [Dictyostelium discoideum, Mycobacterium tuberculosis, Saccharolobus solfataricus, Pyrococcus horikoshii, Treponema pallidum, Rickettsia prowazekii, Borreliella burgdorferi, Chlamydia sp., Campylobacter jejuni, Pyrococcus abyssi]; FADH2 (activity is dependent on reduced flavin nucleotides) [Helicobacter pylori]; FMNH2 [Dictyostelium discoideum, Mycobacterium tuberculosis, Saccharolobus solfataricus, Pyrococcus horikoshii, Treponema pallidum, Rickettsia prowazekii, Borreliella burgdorferi, Chlamydia sp., Campylobacter jejuni, Pyrococcus abyssi]; FMNH2 (activity is dependent on reduced flavin nucleotides) [Helicobacter pylori]
Activators (+): FAD (increases activity) [Helicobacter pylori]; FMN (increases activity) [Helicobacter pylori]; UMP [Helicobacter pylori]
Variants: S107A (no activity) [Helicobacter pylori]
Subunits: tetramer (4 * 31000, gel filtration, SDS-PAGE) [Helicobacter pylori]
Molecular weight: 31000 Da (SDS-PAGE) [Helicobacter pylori]; 31500 Da (calculated from DNA sequence) [Helicobacter pylori]; 111000 Da (gel filtration) [Helicobacter pylori]
Cloning: complemetation of Escherichia coli, transformants are able to grow in the absence of thymidine [Helicobacter pylori]; complemetation of Escherichia coli, transformants are unable to grow in the absence of thymidine [Pyrococcus abyssi]
Purification: from transformed E. coli using His-tag [Helicobacter pylori]
Application: medicine (promising medical target, thyX is present in a number of pathogenic bacteria but absent in human) [Rickettsia prowazekii, Borreliella burgdorferi, Campylobacter jejuni, Helicobacter pylori]

Giladi, M.; Bitan-Banin, G.; Mevarech, M.; Ortenberg, R. Genetic evidence for a novel thymidylate synthase in the halophilic archaeon Halobacterium salinarum and in Campylobacter jejuni (2002), FEMS Microbiol. Lett., 216, 105-109.
Organisms: Campylobacter jejuni, Halobacterium salinarum
Natural substrates and products: 5,10-methylenetetrahydrofolate + dUMP + FADH2 -> dTMP + tetrahydrofolate + FAD [Halobacterium salinarum, Campylobacter jejuni]
Inhibitors (-): O2 [Campylobacter jejuni]
Molecular weight: 23800 Da (SDS-PAGE) [Campylobacter jejuni]
Cloning: complemetation of Escherichia coli thyA deletion mutant, transformants are able to grow in the absence of thymidine under oxygen limited conditions [Campylobacter jejuni]; complemetation of Haloferax volcanii thyA deletion mutant, transformants are able to grow in the absence of thymidine [Halobacterium salinarum]
Purification: from transformed E. coli [Campylobacter jejuni]

Montfort, W.R. Complementing thymidylate synthase (2003), Structure, 11, 607-608.
Organisms: Dictyostelium discoideum, Thermotoga maritima
Protein: thyX (Q9WYT0) [Thermotoga maritima]
Natural substrates and products: 5,10-methylenetetrahydrofolate + dUMP + FADH2 -> dTMP + tetrahydrofolate + FAD [Dictyostelium discoideum, Thermotoga maritima]
Cofactors: FAD (tightly bound, four molecules per tetramer) [Dictyostelium discoideum, Thermotoga maritima]
Activators (+): NADH (required to reduce bound FAD) [Dictyostelium discoideum, Thermotoga maritima]; NADPH (required to reduce bound FAD) [Dictyostelium discoideum, Thermotoga maritima]

Mathews, I.I.; Deacon, A.M.; Canaves, J.M.; McMullan, D.; Lesley, S.A.; Agarwalla, S.; Kuhn, P. Functional analysis of substrate and cofactor complex structures of a thymidylate synthase-complementing protein (2003), Structure, 11, 677-690.
Organisms: Bacillus anthracis, Borreliella burgdorferi, Campylobacter jejuni, Chlamydia pneumoniae, Chlamydia psittaci, Chlamydia trachomatis, Clostridioides difficile, Clostridium botulinum, Clostridium perfringens, Corynebacterium diphtheriae, Dictyostelium discoideum, Ehrlichia chaffeensis, Mycobacterium avium, Mycobacterium tuberculosis variant bovis, Rhodococcus sp., Rickettsia conorii, Rickettsia prowazekii, Treponema denticola, Treponema pallidum, Helicobacter pylori, Mycobacterium leprae, Mycobacterium tuberculosis, Thermotoga maritima, Thermotoga maritima DSM 3109
Protein: thyX (Q9ZJ93) [Helicobacter pylori]; simultaneous occurrence of thyA and thyX [Mycobacterium leprae, Mycobacterium tuberculosis]; thyX (Q9WYT0) (thyX (Q9WYT0): TM0449) [Thermotoga maritima]; thyX (Q9WYT0) (TM0449) [Thermotoga maritima DSM 3109]
Natural substrates and products: 5,10-methylenetetrahydrofolate + dUMP + FADH2 -> dTMP + tetrahydrofolate + FAD [Chlamydia trachomatis, Dictyostelium discoideum, Mycobacterium avium, Mycobacterium leprae, Mycobacterium tuberculosis, Rhodococcus sp., Clostridium perfringens, Mycobacterium tuberculosis variant bovis, Clostridium botulinum, Clostridioides difficile, Corynebacterium diphtheriae, Treponema denticola, Treponema pallidum, Rickettsia prowazekii, Borreliella burgdorferi, Campylobacter jejuni, Chlamydia pneumoniae, Chlamydia psittaci, Helicobacter pylori, Thermotoga maritima, Bacillus anthracis, Rickettsia conorii, Ehrlichia chaffeensis, Thermotoga maritima DSM 3109]
Cofactors: FAD [Chlamydia trachomatis, Mycobacterium avium, Mycobacterium leprae, Mycobacterium tuberculosis, Helicobacter pylori, Rhodococcus sp., Clostridium perfringens, Mycobacterium tuberculosis variant bovis, Clostridium botulinum, Clostridioides difficile, Corynebacterium diphtheriae, Treponema denticola, Treponema pallidum, Rickettsia prowazekii, Borreliella burgdorferi, Campylobacter jejuni, Chlamydia pneumoniae, Chlamydia psittaci, Bacillus anthracis, Rickettsia conorii, Ehrlichia chaffeensis]; FAD (tightly bound, four molecules per tetramer) [Dictyostelium discoideum, Thermotoga maritima]; FAD (even though FAD is very well bound to three subunits, FAD interactions are not an absolute requirement for tetramer stabilization) [Thermotoga maritima]; FADH2 [Chlamydia trachomatis, Mycobacterium avium, Mycobacterium leprae, Mycobacterium tuberculosis, Helicobacter pylori, Rhodococcus sp., Clostridium perfringens, Mycobacterium tuberculosis variant bovis, Clostridium botulinum, Clostridioides difficile, Corynebacterium diphtheriae, Treponema denticola, Treponema pallidum, Rickettsia prowazekii, Borreliella burgdorferi, Campylobacter jejuni, Chlamydia pneumoniae, Chlamydia psittaci, Thermotoga maritima, Bacillus anthracis, Rickettsia conorii, Ehrlichia chaffeensis]; NAD(P)H (required) [Thermotoga maritima]
Activators (+): NADH [Helicobacter pylori]; NADH (required to reduce bound FAD) [Dictyostelium discoideum, Thermotoga maritima]; NADPH [Helicobacter pylori]; NADPH (required to reduce bound FAD) [Dictyostelium discoideum, Thermotoga maritima]
Inhibitors (-): FAD [Thermotoga maritima]; HEPES [Thermotoga maritima]
Subunits: tetramer [Helicobacter pylori]; tetramer (data from crystal structure) [Thermotoga maritima]
Application: medicine (promising medical target, thyX is present in a number of pathogenic bacteria but absent in human) [Chlamydia trachomatis, Mycobacterium avium, Rhodococcus sp., Clostridium perfringens, Mycobacterium tuberculosis variant bovis, Clostridium botulinum, Clostridioides difficile, Corynebacterium diphtheriae, Treponema denticola, Treponema pallidum, Rickettsia prowazekii, Borreliella burgdorferi, Campylobacter jejuni, Chlamydia pneumoniae, Chlamydia psittaci, Helicobacter pylori, Bacillus anthracis, Rickettsia conorii, Ehrlichia chaffeensis]; medicine (specific and selective inhibitors for thy1 can provide highly effective tools for therapeutic intervention with low cross-reactivity against mammalian thyA enzymes, EC 2.1.1.45) [Chlamydia trachomatis, Mycobacterium avium, Mycobacterium leprae, Mycobacterium tuberculosis, Helicobacter pylori, Rhodococcus sp., Clostridium perfringens, Mycobacterium tuberculosis variant bovis, Treponema denticola, Treponema pallidum, Rickettsia prowazekii, Borreliella burgdorferi, Campylobacter jejuni, Chlamydia pneumoniae, Chlamydia psittaci, Bacillus anthracis, Rickettsia conorii, Ehrlichia chaffeensis]; medicine (specific and selective inhibitors for thy1 can provide highly effective tools for therapeutic intervention with low crossreactivity against mammalian thyA enzymes, EC 2.1.1.45) [Clostridium botulinum, Clostridioides difficile, Corynebacterium diphtheriae]
Names used: complementing thymidylate synthase [Chlamydia trachomatis, Mycobacterium avium, Mycobacterium leprae, Mycobacterium tuberculosis, Helicobacter pylori, Rhodococcus sp., Clostridium perfringens, Mycobacterium tuberculosis variant bovis, Clostridium botulinum, Clostridioides difficile, Corynebacterium diphtheriae, Treponema denticola, Treponema pallidum, Rickettsia prowazekii, Borreliella burgdorferi, Campylobacter jejuni, Chlamydia pneumoniae, Chlamydia psittaci, Thermotoga maritima, Bacillus anthracis, Rickettsia conorii, Ehrlichia chaffeensis]

Leduc, D.; Graziani, S.; Meslet-Cladiere, L.; Sodolescu, A.; Liebl, U.; Myllykallio, H. Two distinct pathways for thymidylate (dTMP) synthesis in (hyper)thermophilic bacteria and archaea (2004), Biochem. Soc. Trans., 32, 231-235.
Organisms: Aeropyrum pernix, Aquifex aeolicus, no activity in Archaeoglobus fulgidus, no activity in Methanocaldococcus jannaschii, no activity in Methanothermobacter thermoautotrophicus, Pyrobaculum aerophilum, Pyrococcus abyssi, Pyrococcus horikoshii, Saccharolobus solfataricus, Sulfurisphaera tokodaii, Thermoplasma acidophilum, Thermoplasma volcanium, Thermotoga maritima, no activity in Methanopyrus kandleri, no activity in Methanopyrus kandleri AV19, Pyrococcus furiosus
Protein: AV19 [no activity in Methanopyrus kandleri, no activity in Methanopyrus kandleri AV19]; DSM 3638 [Pyrococcus furiosus]
Cofactors: FAD [Pyrococcus furiosus, Thermoplasma acidophilum, Saccharolobus solfataricus, Thermotoga maritima, Pyrococcus horikoshii, Pyrobaculum aerophilum, Aquifex aeolicus, Aeropyrum pernix, Thermoplasma volcanium, Sulfurisphaera tokodaii, Pyrococcus abyssi]; NADPH [Pyrococcus furiosus, Thermoplasma acidophilum, Saccharolobus solfataricus, Thermotoga maritima, Pyrococcus horikoshii, Pyrobaculum aerophilum, Aquifex aeolicus, Aeropyrum pernix, Thermoplasma volcanium, Sulfurisphaera tokodaii, Pyrococcus abyssi]
Names used: ThyX [Pyrococcus furiosus, Thermoplasma acidophilum, Saccharolobus solfataricus, Thermotoga maritima, Pyrococcus horikoshii, Pyrobaculum aerophilum, Aquifex aeolicus, Aeropyrum pernix, Thermoplasma volcanium, Sulfurisphaera tokodaii, Pyrococcus abyssi]

Agrawal, N.; Lesley, S.A.; Kuhn, P.; Kohen, A. Mechanistic studies of a flavin-dependent thymidylate synthase (2004), Biochemistry, 43, 10295-10301.
Organisms: Thermotoga maritima, Thermotoga maritima DSM 3109
Protein: thyX (Q9WYT0) (TM0449) [Thermotoga maritima, Thermotoga maritima DSM 3109]
Natural substrates and products: the enzyme is essential to DNA replication [Thermotoga maritima, Thermotoga maritima DSM 3109]
Cofactors: FAD (the pro-R hydride of NADPH and not the R6 hydride of the tetrahydropterin is the reducing agent. The stereospecificity for the pro-R NADPH oxidation is not absolute. The hydride is transferred to FAD, which is the rate-limiting step of the catalytic cascade) [Thermotoga maritima]; NADPH (the pro-R hydride of NADPH and not the R6 hydride of the tetrahydropterin is the reducing agent. The stereospecificity for the pro-R NADPH oxidation is not absolute. The hydride is transferred to FAD, which is the rate-limiting step of the catalytic cascade) [Thermotoga maritima]
Inhibitors (-): NADPH [Thermotoga maritima]
Application: medicine (the unique mechanism of FDTS makes it an attractive target for antibiotic drug development) [Thermotoga maritima]
Names used: FDTS [Thermotoga maritima]; flavin-dependent TS [Thermotoga maritima]

Gattis, S.G.; Palfey, B.A. Direct observation of the participation of flavin in product formation by thyX-encoded thymidylate synthase (2005), J. Am. Chem. Soc., 127, 832-833.
Organisms: Campylobacter jejuni
Substrates and products: 5,10-methylenetetrahydrofolate + dUMP + FADH2 -> dTMP + tetrahydrofolate + FAD (the flavin is oxidized after dUMP reacts with 5,10-methylenetetrahydrofolate)
Cofactors: FAD (the flavin is oxidized after dUMP reacts with 5,10-methylenetetrahydrofolate); FADH2 (the flavin is oxidized after dUMP reacts with 5,10-methylenetetrahydrofolate)
Names used: thyX-encoded thymidylate synthase

Liu, X.Q.; Yang, J. Bacterial thymidylate synthase with intein, group II Intron, and distinctive ThyX motifs (2004), J. Bacteriol., 186, 6316-6319.
Organisms: Trichodesmium erythraeum
Post-translational modification: proteolytic modification (the ThyX sequence has an intein in itsThyX motif that does protein spicing and a group II intron, suggesting a hot spot for these self-splicing mobile elements)

Graziani, S.; Xia, Y.; Gurnon, J.R.; Van Etten, J.L.; Leduc, D.; Skouloubris, S.; Myllykallio, H.; Liebl, U. Functional analysis of FAD-dependent thymidylate synthase ThyX from Paramecium bursaria Chlorella virus-1 (2004), J. Biol. Chem., 279, 54340-54347.
Organisms: Paramecium bursaria Chlorella virus-1
Substrates and products: 5,10-methylenetetrahydrofolate + dUMP + FADH2 -> dTMP + tetrahydrofolate + FAD; oxidation of NAD(P)H is linked to the reduction of enzyme bound FAD, dUMP is required for efficient FAD reduction, omitting of 5,10-methylenetetrahydrofolate from reaction mixture increases oxidation activity by a factor of 7
Cofactors: FAD (noncovalently bound); NADH (oxidation of NADH is linked to the reduction of enzyme bound FAD, dUMP is required for efficient FAD reduction, omitting of 5,10-methylenetetrahydrofolate from reaction mixture increases oxidation activity by a factor of 7); NADPH (oxidation of NADPH is linked to the reduction of enzyme bound FAD, dUMP is required for efficient FAD reduction, omitting of 5,10-methylenetetrahydrofolate from reaction mixture increases oxidation activity by a factor of 7)
Inhibitors (-): 10-methyl-5,8-dideazafolate (0.2 mM, 90% inhibition); 10-propargylfolate (0.2 mM, 85% inhibition); 5-fluorodeoxyuridine (0.05 mM, 95% inhibition); 8-aminopurinone deoxyribonucleoside 5'-phosphate (0.05 mM, 50% inhibition); no inhibition by 10-propargyl-5,6-dideazafolate, 10-methylfolate, 8-azapurinone deoxyribonucleoside 5-phosphate
KM: 0.015 mM for dUMP; 0.02 mM for 5,10-methylenetetrahydrofolate
Variants: E190G (no detectable activity)
Subunits: x * 26000, SDS-PAGE
Molecular weight: 26000 Da (x * 26000, SDS-PAGE)
Cloning: expression in Escherichia coli
Names used: thymidylate synthase ThyX; ThyX

Leduc, D.; Graziani, S.; Lipowski, G.; Marchand, C.; Le Marechal, P.; Liebl, U.; Myllykallio, H. Functional evidence for active site location of tetrameric thymidylate synthase X at the interphase of three monomers (2004), Proc. Natl. Acad. Sci. USA, 101, 7252-7257.
Organisms: Helicobacter pylori
Substrates and products: 5,10-methylenetetrahydrofolate + dUMP + FADH2 -> dTMP + tetrahydrofolate + FAD
Cofactors: FAD (wild-type and mutant enzymes Y87F, S84Y, H48Q, S84A and S84C contain quantities of tightly bound FAD. Mutant enzymes R74A, R74K, H48Q/S84A and H48Q/S84C easily lose considerable amounts of bound FAD)
Inhibitors (-): functional evidence for active site location of tetrameric thymidylate synthase X at the interphase of three monomers. The active-site configurations of ThyX proteins, present in many human pathogenic bacteria, and of human thymidylate synthase A (EC 2.1.1.45) are different.
KM: 0.00083 mM for dUMP (mutant enzyme S84C); 0.0012 mM for dUMP (mutant enzyme R74K); 0.0017 mM for dUMP (mutant enzyme R74A); 0.0037 mM for dUMP (mutant enzyme S84A); 0.0076 mM for dUMP (wild-type enzyme); 0.008 mM for dUMP (mutant enzyme Y87F); 0.012 mM for dUMP (mutant enzyme S84Y)
kcat: 0.0038 s-1 for dUMP (mutant enzyme Y87F); 0.0072 s-1 for dUMP (wild-type enzyme); 0.0078 s-1 for dUMP (mutant enzyme R74K); 0.0097 s-1 for dUMP (mutant enzyme S84Y); 0.037 s-1 for dUMP (mutant enzyme R74A); 0.0384 s-1 for dUMP (mutant enzyme S84A); 0.14 s-1 for dUMP (mutant enzyme S84C)
Variants: H48Q (inactive mutant enzyme); H48Q/S84A (inactive mutant enzyme); H48Q/S84C (inactive mutant enzyme); R74A (the KM-value for dUMP is 5.1fold higher than the wild-type value, the turnover-number is 4.6fold lower than the wild-type value); R74K (the KM-value for dUMP is nearly identical to wild-type value, the turnover-number is 6.6fold lower than the wild-type value); S84A (the KM-value for dUMP is 5.3fold higher than the wild-type value, the turnover-number is 2.1fold lower than the wild-type value. Mutation abolishes thymidylate synthase activity in vivo); S84A/S85A (inactive mutant enzyme); S84C (mutation abolishes thymidylate synthase activity in vivo); S84Y (the KM-value for dUMP is 1.9fold higher than the wild-type value, the turnover-number is 1.6fold lower than the wild-type value); Y87F (the KM-value for dUMP is 1.8fold lower than the wild-type value, the turnover-number is nearly identical to the wild-type value)
Subunits: x * 27168.2, wild-type enzyme, MALDI-TOF
Names used: thymidylate synthase X; ThyX

Chernyshev, A.; Fleischmann, T.; Kohen, A. Thymidyl biosynthesis enzymes as antibiotic targets (2007), Appl. Microbiol. Biotechnol., 74, 282-289.
Organisms: Bacillus anthracis, Chlamydia trachomatis, Clostridium botulinum, Helicobacter pylori, Mycobacterium leprae, no activity in Homo sapiens, Paramecium bursaria Chlorella virus-1, Pyrococcus furiosus, Rickettsia sp., Thermotoga maritima, Treponema palladium, Mycobacterium tuberculosis, Mycobacterium tuberculosis H37Rv
Protein: thyX (P9WG57) [Mycobacterium tuberculosis, Mycobacterium tuberculosis H37Rv]
Substrates and products: 5,10-methylenetetrahydrofolate + dUMP + FADH2 -> dTMP + tetrahydrofolate + FAD [Chlamydia trachomatis, Helicobacter pylori]; mRNA binding traits [Pyrococcus furiosus]
Cofactors: FAD [Helicobacter pylori]; NADH [Helicobacter pylori]
Inhibitors (-): 5-fluorouracil is not a potential inhibitor [Paramecium bursaria Chlorella virus-1]; NADPH (inhibits FDTS at high concentrations at all temperatures, NADPH may not be the natural reducing agent of FDTS) [Thermotoga maritima]
Subunits: tetramer [Thermotoga maritima]
Crystal structure: crystal structure shows certain small structural differences in the active site when compared with either bacterial FDTS [Paramecium bursaria Chlorella virus-1]; crystal structure shows no structural similarity with classical TS [Thermotoga maritima]
Application: residues His53, Glu190, Arg90, and Arg182 are essential for TS activity [Paramecium bursaria Chlorella virus-1]
Names used: FDTS [Chlamydia trachomatis, Pyrococcus furiosus, Mycobacterium leprae, Helicobacter pylori, Thermotoga maritima, Clostridium botulinum, Rickettsia sp., Bacillus anthracis, Paramecium bursaria Chlorella virus-1, Treponema palladium, Mycobacterium tuberculosis]; flavin-dependent thymidylate synthase [Chlamydia trachomatis, Pyrococcus furiosus, Mycobacterium leprae, Helicobacter pylori, Thermotoga maritima, Clostridium botulinum, Rickettsia sp., Bacillus anthracis, Paramecium bursaria Chlorella virus-1, Treponema palladium, Mycobacterium tuberculosis]

Kanai, A.; Sato, A.; Imoto, J.; Tomita, M. Archaeal Pyrococcus furiosus thymidylate synthase 1 is an RNA-binding protein (2006), Biochem. J., 393, 373-379.
Organisms: Pyrococcus furiosus
Protein: thyX (Q8U3C9) (DSM3638)
Substrates and products: possesses RNA-binding activity, binds to the stemloop RNA structure
Metals and ions: Mn2+ (0.5 mM enhances the activity)
Subunits: x * 29000, sequence analysis, x * 29000, SDS-PAGE
Molecular weight: 29000 Da (x * 29000, sequence analysis, x * 29000, SDS-PAGE)
Temperature optimum: 75 °C (optimum RNA-binding activity)
Temperature range: no RNA-binding activity at 95°C
Cloning: overexpression of the recombinant C-terminal His6-tagged protein in Escherichia coli strain BL21(DE3)
Purification: to near homogeneity, by heat treatment at 85°C for 15 min, followed by Ni2+ column chromatography
Application: autoregulates its own translation, RNA stem-loop structure acts as an inhibitory regulator of translation by preventing the binding of its Shine-Dalgarno-like sequence by positioning it in the stem region, addition of Thy1 into the in vitro translation system also inhibits translation
Names used: flavin-dependent thymidylate synthase; Thy1; thymidylate synthase 1

Mason, A.; Agrawal, N.; Washington, M.T.; Lesley, S.A.; Kohen, A. A lag-phase in the reduction of flavin dependent thymidylate synthase (FDTS) revealed a mechanistic missing link (2006), Chem. Commun. (Camb. ), 16, 1781-1783.
Organisms: Thermotoga maritima
Substrates and products: 5,10-methylenetetrahydrofolate + dUMP + FADH2 -> dTMP + tetrahydrofolate + FAD (dUMP dependent lag-phase for the single turnover reduction of FDTS bound FAD by NADPH)
Cofactors: NADPH
KM: 0.0122 mM for dUMP (at 80 °C)
Names used: FDTS; flavin dependent thymidylate synthase

Graziani, S.; Bernauer, J.; Skouloubris, S.; Graille, M.; Zhou, C.Z.; Marchand, C.; Decottignies, P.; van Tilbeurgh, H.; Myllykallio, H.; Liebl, U. Catalytic mechanism and structure of viral flavin-dependent thymidylate synthase ThyX (2006), J. Biol. Chem., 281, 24048-24057.
Organisms: Paramecium bursaria Chlorella virus-1
Substrates and products: 5,10-methylenetetrahydrofolate + dUMP + FADH2 -> dTMP + tetrahydrofolate + FAD
Cofactors: FAD; NADPH (residue His53 is crucial for NADPH oxidation, is located in the vicinity of the redox active N-5 atom of the FAD ring system)
Inhibitors (-): 5,10-methylenetetrahydrofolate; diethyldicarbonate (decreases ThyX deprotonation activity at least 20fold, is partially reversible with hydroxylamine treatment)
IC50: 0.016 mM for 5,10-methylenetetrahydrofolate (wild-type); 0.048 mM for 5,10-methylenetetrahydrofolate (R182A mutant)
Variants: E190G (does not confer thymidine-independent growth to an Escherichia coli strain lacking thymidylate synthase ThyA, is capable of binding FAD at a wild-type level, but lacks detectable oxidation and deprotonation); H177K (does not confer thymidine-independent growth to an Escherichia coli strain lacking thymidylate synthase ThyA, 9.5% oxidation activity); H177Q (confers thymidine-independent growth to an Escherichia coli strain lacking thymidylate synthase ThyA, 31% oxidation activity); H53K (does not confer thymidine-independent growth to an Escherichia coli strain lacking thymidylate synthase ThyA, produces insoluble protein); H53Q (does not confer thymidine-independent growth to an Escherichia coli strain lacking thymidylate synthase ThyA, produces insoluble protein); H79K (does not confer thymidine-independent growth to an Escherichia coli strain lacking thymidylate synthase ThyA); H79Q (confers thymidine-independent growth to an Escherichia coli strain lacking thymidylate synthase ThyA, 94% oxidation activity); R182A (does not confer thymidine-independent growth to an Escherichia coli strain lacking thymidylate synthase ThyA, does not copurify with oxidized FAD, but is able to oxidize NADPH in the presence of 0.4 mM FAD); R90A (does not confer thymidine-independent growth to an Escherichia coli strain lacking thymidylate synthase ThyA, looses 44% of its oxidation activity and shows no measurable deprotonation activity)
Subunits: homotetramer (crystallographic studies)
Storage: -80°C, 50 mM HEPES buffer, pH 7.0, 10% glycerol
Crystal structure: crystal structure of the ThyX protein complexed to its FAD cofactor and solved by molecular replacement, to 2.3 A resolution, crystals belong to the P21212 space group with predicted two molecules per asymmetric unit and a solvent content of 51%
Cloning: wild-type and mutant ThyX proteins expressed in either Escherichia coli DH5alpha (deltathyA) or BL21
Purification: by nickel chromatography and gel filtration, more than 95% pure
Names used: flavin dependent thymidylate synthase; ThyX

Sampathkumar, P.; Turley, S.; Ulmer, J.E.; Rhie, H.G.; Sibley, C.H.; Hol, W.G. Structure of the Mycobacterium tuberculosis flavin dependent thymidylate synthase (MtbThyX) at 2.0A resolution (2005), J. Mol. Biol., 352, 1091-1104.
Organisms: Mycobacterium tuberculosis
Substrates and products: 5,10-methylenetetrahydrofolate + BrdUMP + FADH2 -> ?
Cofactors: FAD
Variants: H69E (fails to complement the Escherichia coli chi2913 cells); I65M (no impaired enzyme activity, encodes proteins supporting the growth of Escherichia coli chi2913 strain); I65M/L175M (produces active ThyX enzyme); K165A (fails to complement the Escherichia coli chi2913 cells); L175M (no impaired enzyme activity, encodes proteins supporting the growth of Escherichia coli chi2913 strain); R168A (fails to complement the Escherichia coli chi2913 cells); R95A (fails to complement the Escherichia coli chi2913 cells); R95D (fails to complement the Escherichia coli chi2913 cells); R95K (supports growth of Escherichia coli chi2913 cells); S105E (fails to complement the Escherichia coli chi2913 cells); Y108F (complemens the growth of Escherichia coli chi2913 cells)
Subunits: homotetramer (crystallographic studies)
Storage: -80°C, 10 mM Tris-HCl buffer, pH 7.2, 50 mM NaCl, 2 mM DTT, 100 mM FAD
Crystal structure: by the sitting-drop vapor diffusion method, in the presence of the cofactor FAD and the substrate analog BrdUMP, at 2.0 A resolution
Cloning: into the pET24d vector, overexpressed in Escherichia coli chi2913 strain, plasmid containing the I65M/L175M double mutant expressed in Escherichia coli BL21 (DE3) pLysS strain
Purification: on Ni-NTA column
Application: complements the Escherichia coli chi2913 strain that lacks its conventional TS activity, residues Lys165 and Arg168 play critical roles in ThyX activity, possibly by governing access to the carbon atom to be methylated of a totally buried substrate dUMP
Names used: flavin dependent thymidylate synthase; ThyX

Sampathkumar, P.; Turley, S.; Sibley, C.H.; Hol, W.G. NADP+ expels both the co-factor and a substrate analog from the Mycobacterium tuberculosis ThyX active site: opportunities for anti-bacterial drug design (2006), J. Mol. Biol., 360, 1-6.
Organisms: Mycobacterium tuberculosis, Mycobacterium tuberculosis H37Rv
Protein: thyX (P9WG57) [Mycobacterium tuberculosis, Mycobacterium tuberculosis H37Rv]
Substrates and products: 5,10-methylenetetrahydrofolate + BrdUMP + FADH2 -> ? [Mycobacterium tuberculosis, Mycobacterium tuberculosis H37Rv]
Cofactors: FAD [Mycobacterium tuberculosis]; NADP+ (expulsion of the cofactor FAD by NADP+, no anticipated ThyX-FAD-BrdUMP-NADP+ quaternary complex, but a ThyX-NADP+ binary complex) [Mycobacterium tuberculosis]
Variants: I65M/L175M (produces active ThyX enzyme) [Mycobacterium tuberculosis]
Subunits: tetramer [Mycobacterium tuberculosis]
Crystal structure: I65M/L175M double mutant in the presence of FAD and BrdUMP, by the sitting-drop vapor-diffusion method, to 2.0 A resolution [Mycobacterium tuberculosis]
Cloning: I65M/L175M double mutant expressed in Escherichia coli BL21 (DE3) pLysS strain as C-terminal His6-tagged protein [Mycobacterium tuberculosis]
Application: drug development (unexpected observation that NADP+ competes with both FAD and substrate for the binding site in ThyX and displaces both molecules from the active site, opens avenues for the design of tight-binding inhibitors of ThyX enzymes from a variety of organisms) [Mycobacterium tuberculosis]
Names used: flavin dependent thymidylate synthase [Mycobacterium tuberculosis]; ThyX [Mycobacterium tuberculosis]

Esra Onen, F.; Boum, Y.; Jacquement, C.; Spanedda, M.V.; Jaber, N.; Scherman, D.; Myllykallio, H.; Herscovici, J. Design, synthesis and evaluation of potent thymidylate synthase X inhibitors (2008), Bioorg. Med. Chem. Lett., 18, 3628-3631.
Organisms: Paramecium bursaria Chlorella virus 1
Protein: A674R (O41156)
Natural substrates and products: 5,10-methylenetetrahydrofolate + dUMP + FADH2 -> dTMP + tetrahydrofolate + FAD
Cofactors: FAD (FAD/NAPDH couple); NADPH (FAD/NAPDH couple)
Inhibitors (-): (heptanoyl[[(4R)-2-phenyl-3-(phenylcarbonyl)-1,3-thiazolidin-4-yl]methyl] amino)acetic acid; ethyl (4R)-2-phenyl-3-([(1-(3-2,2,2-trifluoroacetamido)propyl)-1H-1,2,3-triazol-4-yl]carbonyl)-1,3-thiazolidine-4-carboxylate; ethyl (4R)-2-phenyl-3-[[1-(2-thiophen-3-ylethyl)-1H-1,2,3-triazol-4-yl]carbonyl]-1,3-thiazolidine-4-carboxylate; ethyl (4R)-3-([1-[2-(4-fluorophenyl)ethyl]-1H-1,2,3-triazol-4-yl]carbonyl)-2-phenyl-1,3-thiazolidine-4-carboxylate; ethyl (4R)-3-[[1-(7-hydroxyheptyl)-1H-1,2,3-triazol-4-yl]carbonyl]-2-phenyl-1,3-thiazolidine-4-carboxylate
Ki: 0.000057 mM for ethyl (4R)-2-phenyl-3-([(1-(3-2,2,2-trifluoroacetamido)propyl)-1H-1,2,3-triazol-4-yl]carbonyl)-1,3-thiazolidine-4-carboxylate; 0.00013 mM for (heptanoyl[[(4R)-2-phenyl-3-(phenylcarbonyl)-1,3-thiazolidin-4-yl]methyl] amino)acetic acid; 0.001 mM for ethyl (4R)-2-phenyl-3-[[1-(2-thiophen-3-ylethyl)-1H-1,2,3-triazol-4-yl]carbonyl]-1,3-thiazolidine-4-carboxylate; 0.002 mM for ethyl (4R)-3-([1-[2-(4-fluorophenyl)ethyl]-1H-1,2,3-triazol-4-yl]carbonyl)-2-phenyl-1,3-thiazolidine-4-carboxylate; 0.0035 mM for ethyl (4R)-3-[[1-(7-hydroxyheptyl)-1H-1,2,3-triazol-4-yl]carbonyl]-2-phenyl-1,3-thiazolidine-4-carboxylate
Names used: thymidylate synthase X; ThyX